MNXR204383: reaction in the MetaNetX namespace

Reaction: Cob(I)alamin [side 1] + H(+) [side 1] + ADP [side 1] + phosphate [side 1] = Cob(I)alamin [side 2] + ATP [side 1] + H2O [side 1]
Mass and charge balanced. Transport between compartments.
Compounds:
- Cob(I)alamin (MNXM1582112; vmhM:cbl1), C62H89CoN13O14P, charge 0, SMILES [Co+].[H]/N=C(\O)C[C@H]1[C@H]2N=C(C(C)=C3N=C(C=C4N=C(C(C)=C5N[C@]2(C)[C@@](C)(C/C(O)=N/[H])[C@@H]5CC/C(O)=N\[H])[C@@](C)(C/C(O)=N\[H])[C@@H]4CC/C([O-])=N\[H])C(C)(C)[C@@H]3CC/C([O-])=N\[H])[C@]1(C)CCC(O)=NC[C@@H](C)OP(=O)(O)O[C@H]1[C@@H](O)[C@@H]([N+]2=CNC3=C2C=C(C)C(C)=C3)O[C@@H]1CO
- H(+) (MNXM1; mnx:PROTON), H, charge 1, SMILES [H+]
- ADP (MNXM40333; chebi:456216), C10H12N5O10P2, charge -3, SMILES NC1=NC=NC2=C1N=CN2[C@@H]1O[C@H](COP(=O)([O-])OP(=O)([O-])[O-])[C@@H](O)[C@H]1O
- phosphate (MNXM9; chebi:43474), HO4P, charge -2, SMILES [H]OP(=O)([O-])[O-]
- ATP (MNXM3; chebi:30616), C10H12N5O13P3, charge -4, SMILES NC1=NC=NC2=C1N=CN2[C@@H]1O[C@H](COP(=O)([O-])OP(=O)([O-])OP(=O)([O-])[O-])[C@@H](O)[C@H]1O
- H2O (WATER; mnx:WATER), H2O, charge 0, SMILES [H]O[H]

The same reaction in each source database:
- VMH CBL1abc: Water [cytosol] + ATP [cytosol] + Cob(I)alamin [extracellular] => h [cytosol] + ADP [cytosol] + hydrogenphosphate [cytosol] + Cob(I)alamin [cytosol]
- VMH CBL1abcpp: Water [cytosol] + ATP [cytosol] + Cob(I)alamin [periplasm] => h [cytosol] + ADP [cytosol] + hydrogenphosphate [cytosol] + Cob(I)alamin [cytosol]
